SPIC (Spi-C transcription factor)
Homo sapiens, CollecTRI2

Regulator class: DNA-binding transcription factor
Content: signed links from curated resources and from text mining of abstracts (ExTRI2); counts in brackets are statements of an increase or a decrease

Activated targets (16):
- ITGAD (integrin subunit alpha D): ExTRI2; PMID 33765133
- NFATC1 (nuclear factor of activated T cells 1): ExTRI2; PMID 32341419
- BMP4 (bone morphogenetic protein 4): ExTRI2; PMID 31506384
- FCER2 (Fc epsilon receptor II): ExTRI2, GEREDB (2 up, 0 down); PMID 21057087
- TNFRSF11A (TNF receptor superfamily member 11a): ExTRI2; PMID 32341419
- IL10 (interleukin 10): ExTRI2; PMID 15039316
- CD5L (CD5 molecule like): ExTRI2, GEREDB (2 up, 0 down); PMID 16127159
- MMP12 (matrix metallopeptidase 12): ExTRI2, GEREDB (2 up, 0 down); PMID 16127159
- ITGA4 (integrin subunit alpha 4): ExTRI2; PMID 35420633
- VCAM1 (vascular cell adhesion molecule 1): ExTRI2; PMID 33765133
- COL2A1 (collagen type II alpha 1 chain): ExTRI2 (2 up, 0 down); PMID 38144541
- IL4 (interleukin 4): TRRUST; PMID 16647686
- DNAH8 (dynein axonemal heavy chain 8): ExTRI2; PMID 32341419
- PRL (prolactin): ExTRI2; PMID 12668866, 9389547
- DCSTAMP (dendrocyte expressed seven transmembrane protein): ExTRI2; PMID 32341419
- GDF15 (growth differentiation factor 15): ExTRI2; PMID 31506384

Repressed targets (7):
- SPIB (Spi-B transcription factor): ExTRI2; PMID 25769919
- SYK (spleen associated tyrosine kinase): ExTRI2 (0 up, 2 down); PMID 34730294, 31644907, 26834154
- NFKB1 (nuclear factor kappa B subunit 1): ExTRI2; PMID 34730294, 25769919
- FCGR2B (Fc gamma receptor IIb): ExTRI2 (0 up, 2 down); PMID 16887979
- TXK (TXK tyrosine kinase): ExTRI2 (0 up, 2 down); PMID 31644907, 26834154
- RAG1 (recombination activating 1): ExTRI2 (0 up, 3 down); PMID 37195219
- BLNK (B cell linker): ExTRI2; PMID 34730294, 26834154

Targets with no sign in the literature, given a positive sign by the database's default rules (8):
- BACH2 (BACH transcriptional regulator 2): ExTRI2; PMID 34730294, 32457757
- BHMT (betaine--homocysteine S-methyltransferase): ExTRI2; PMID 37595034
- BHMT2 (betaine--homocysteine S-methyltransferase 2): ExTRI2; PMID 37595034
- DMGDH (dimethylglycine dehydrogenase): ExTRI2; PMID 37595034
- HOOK3 (hook microtubule tethering protein 3): ExTRI2; PMID 12950921
- IL1A (interleukin 1 alpha): ExTRI2; PMID 30061415
- IL6 (interleukin 6): ExTRI2; PMID 30061415
- POMC (proopiomelanocortin): ExTRI2; PMID 9389547
